erythronate-4-phosphate dehydrogenase (Formate dehydrogenase 2, FDH2, UniProt P0CT22)

Organism: Saccharomyces cerevisiae CEN.PK113-7D
EC: 1.2.1.2

Reactions catalysed
4-Phospho-D-erythronate + NAD => NADH + Hydrogen Ion + 2-Oxo-3-hydroxy-4-phosphobutanoic acid

Function
Catalyzes the NAD(+)-dependent oxidation of formate to carbon dioxide. Formate oxidation is the final step in the methanol oxidation pathway in methylotrophic microorganisms. Has a role in the detoxification of exogenous formate in non-methylotrophic organisms.